OR6C1 (olfactory receptor, family 6, subfamily C, member 1)
Signalling relations curated in SPIKE. Organism: Homo sapiens.

Member of: Olfactory receptors-F6 (family)